RHEA:58380: nonan-1-ol + NADP(+) = nonanal + NADPH + H(+)

Participants:
- nonan-1-ol: CHEBI:35986; formula C9H20O, charge 0; SMILES CCCCCCCCCO
- NADP(+) [NADP(3−)]: CHEBI:58349; formula C21H25N7O17P3, charge -3; SMILES NC(=O)c1ccc[n+]([C@@H]2O[C@H](COP(=O)([O-])OP(=O)([O-])OC[C@H]3O[C@@H](n4cnc5c(N)ncnc54)[C@H](OP(=O)([O-])[O-])[C@@H]3O)[C@@H](O)[C@H]2O)c1
- nonanal: CHEBI:84268; formula C9H18O, charge 0; SMILES CCCCCCCCC=O
- NADPH [NADPH(4−)]: CHEBI:57783; formula C21H26N7O17P3, charge -4; SMILES NC(=O)C1=CN([C@@H]2O[C@H](COP(=O)([O-])OP(=O)([O-])OC[C@H]3O[C@@H](n4cnc5c(N)ncnc54)[C@H](OP(=O)([O-])[O-])[C@@H]3O)[C@@H](O)[C@H]2O)C=CC1
- H(+) [hydron]: CHEBI:15378; formula H, charge 1; SMILES [H+]
Reaction SMILES (left to right): CCCCCCCCCO.NC(=O)C1=CC=C[N+]([C@@H]2O[C@H](COP(=O)([O-])OP(=O)([O-])OC[C@H]3O[C@@H](N4C=NC5=C4N=CN=C5N)[C@H](OP(=O)([O-])[O-])[C@@H]3O)[C@@H](O)[C@H]2O)=C1>>[H]C(=O)CCCCCCCC.NC(=O)C1=CN([C@@H]2O[C@H](COP(=O)([O-])OP(=O)([O-])OC[C@H]3O[C@@H](N4C=NC5=C4N=CN=C5N)[C@H](OP(=O)([O-])[O-])[C@@H]3O)[C@@H](O)[C@H]2O)C=CC1.[H+]
Status: approved, chemically balanced.
Gene Ontology function: GO:0008106 alcohol dehydrogenase (NADP+) activity
Specific form of: a medium-chain primary fatty alcohol + NADP(+) = a medium-chain fatty aldehyde + NADPH + H(+) (RHEA:58364)

Enzymes curated in Swiss-Prot (5 proteins, 3 organisms):
- Homo sapiens (Human): AKR1B10, Aldo-keto reductase family 1 member B10 (O60218; physiological direction right-to-left; experimental; PMID:36966166); RDH12, Retinol dehydrogenase 12 (Q96NR8; experimental; PMID:15865448)
- Mus musculus (Mouse): Rdh12, Retinol dehydrogenase 12 (Q8BYK4; by similarity); Rdh11, Retinol dehydrogenase 11 (Q9QYF1; experimental; PMID:12807874)
- Bos taurus (Bovine): RDH12, Retinol dehydrogenase 12 (P59837; by similarity)

Literature: PMID:12807874
